Regulator: SIRT4 (sirtuin 4)
Species: Homo sapiens
Database: CollecTRI2
Regulator class: candidate transcription cofactor
Content: signed links from curated resources and from text mining of abstracts (ExTRI2); counts in brackets are statements of an increase or a decrease

Activated targets (15):
- ATF6 (activating transcription factor 6): ExTRI2; PMID 34973349
- BCL2 (BCL2 apoptosis regulator): ExTRI2; PMID 28123512
- CDH1 (cadherin 1): ExTRI2; PMID 26086877
- CDKN1A (cyclin dependent kinase inhibitor 1A): ExTRI2; PMID 33931611
- CDKN2A (cyclin dependent kinase inhibitor 2A): ExTRI2; PMID 33931611
- HSPA5 (heat shock protein family A (Hsp70) member 5): ExTRI2; PMID 34973349
- MCCC1 (methylcrotonyl-CoA carboxylase subunit 1): ExTRI2; PMID 28644956
- MFN1 (mitofusin 1): ExTRI2; PMID 37858614, 30599259
- MFN2 (mitofusin 2): ExTRI2; PMID 30599259
- OPA1 (OPA1 mitochondrial dynamin like GTPase): ExTRI2; PMID 37858614, 29081403
- SLC25A4 (solute carrier family 25 member 4): ExTRI2; PMID 37858614
- SOD1 (superoxide dismutase 1): ExTRI2; PMID 37865653
- SYVN1 (synoviolin 1): ExTRI2; PMID 37146713
- UTRN (utrophin): ExTRI2; PMID 30599259
- XBP1 (X-box binding protein 1): ExTRI2; PMID 34973349

Repressed targets (51):
- ACAN (aggrecan): ExTRI2; PMID 32509191
- AKT1 (AKT serine/threonine kinase 1): ExTRI2; PMID 35134463, 33315089
- BAX (BCL2 associated X, apoptosis regulator): ExTRI2; PMID 28123512
- CALR (calreticulin): ExTRI2; PMID 34973349
- CCL2 (C-C motif chemokine ligand 2): ExTRI2; PMID 31744516
- CCNB1 (cyclin B1): ExTRI2; PMID 33931611
- CDC25C (cell division cycle 25C): ExTRI2; PMID 33931611
- CDK1 (cyclin dependent kinase 1): ExTRI2; PMID 33931611
- COX8A (cytochrome c oxidase subunit 8A): ExTRI2; PMID 25331589
- CXCL3 (C-X-C motif chemokine ligand 3): ExTRI2 (0 up, 2 down); PMID 37121164
- CXCL8 (C-X-C motif chemokine ligand 8): ExTRI2; PMID 25331589
- FOXP3 (forkhead box P3): ExTRI2 (1 up, 1 down); PMID 31559637
- GLS (glutaminase): ExTRI2; PMID 33315089
- GLUD1 (glutamate dehydrogenase 1): ExTRI2 (1 up, 7 down); PMID 27082627, 19690084, 21600947, 36376267, 37516739, 34916485, 27246218, 23044393 and 2 more
- GLUD2 (glutamate dehydrogenase 2): ExTRI2; PMID 32917661
- GPT (glutamic--pyruvic transaminase): ExTRI2; PMID 36646410
- HIF1A (hypoxia inducible factor 1 subunit alpha): ExTRI2; PMID 34135317, 37865653
- HMOX1 (heme oxygenase 1): ExTRI2 (0 up, 2 down); PMID 34135317
- ICAM1 (intercellular adhesion molecule 1): ExTRI2; PMID 25331589
- IL10 (interleukin 10): ExTRI2 (1 up, 1 down); PMID 31559637
- IL1B (interleukin 1 beta): ExTRI2 (0 up, 2 down); PMID 25331589, 28123512
- IL6 (interleukin 6): ExTRI2 (0 up, 3 down); PMID 25331589, 28123512, 24603126
- INS (insulin): ExTRI2 (1 up, 3 down); PMID 28644956, 17715127, 16959562, 30559718, 27800715, 32774484
- KRT40 (keratin 40): ExTRI2; PMID 32846968
- LATS1 (large tumor suppressor kinase 1): ExTRI2; PMID 33945069
- MAPK14 (mitogen-activated protein kinase 14): ExTRI2; PMID 28123512
- MAT2A (methionine adenosyltransferase 2A): ExTRI2; PMID 36371321
- MLYCD (malonyl-CoA decarboxylase): ExTRI2 (0 up, 3 down); PMID 23746352
- MMP9 (matrix metallopeptidase 9): ExTRI2; PMID 25331589
- MTHFD2 (methylenetetrahydrofolate dehydrogenase (NADP+ dependent) 2, methenyltetrahydrofolate cyclohydrolase): ExTRI2; PMID 35349697
- NOX1 (NADPH oxidase 1): ExTRI2; PMID 28123512
- OTC (ornithine transcarbamylase): ExTRI2; PMID 37081161
- PDK1 (pyruvate dehydrogenase kinase 1): ExTRI2; PMID 29593712
- PPARA (peroxisome proliferator activated receptor alpha): ExTRI2; PMID 24043310
- PPARGC1A (PPARG coactivator 1 alpha): ExTRI2; PMID 24296486
- PRKAA1 (protein kinase AMP-activated catalytic subunit alpha 1): ExTRI2; PMID 24296486
- PRKAA2 (protein kinase AMP-activated catalytic subunit alpha 2): ExTRI2 (0 up, 2 down); PMID 32506013, 27800715
- PRRT2 (proline rich transmembrane protein 2): ExTRI2; PMID 37178383
- PTEN (phosphatase and tensin homolog): ExTRI2; PMID 30649986
- PTGS2 (prostaglandin-endoperoxide synthase 2): ExTRI2; PMID 25331589
- RELA (RELA proto-oncogene, NF-kB subunit): ExTRI2; PMID 33222465
- SEL1L (SEL1L adaptor subunit of SYVN1 ubiquitin ligase): ExTRI2; PMID 37146713
- SELE (selectin E): ExTRI2; PMID 24603126
- SIRT1 (sirtuin 1): ExTRI2 (1 up, 4 down); PMID 32863939, 20685656, 30519106, 33222465
- SLC1A2 (solute carrier family 1 member 2): ExTRI2 (1 up, 1 down); PMID 37178383
- SLC25A5 (solute carrier family 25 member 5): ExTRI2; PMID 32506013
- SOD2 (superoxide dismutase 2): ExTRI2; PMID 27099261
- STAT3 (signal transducer and activator of transcription 3): ExTRI2; PMID 35154350
- TNF (tumor necrosis factor): ExTRI2 (0 up, 2 down); PMID 28123512, 31059091
- TUBA1B (tubulin alpha 1b): ExTRI2; PMID 32846968
- VCAM1 (vascular cell adhesion molecule 1): ExTRI2 (0 up, 2 down); PMID 24603126, 37121164

Targets with no sign in the literature, given a negative sign by the database's default rules (10):
- BCAT2 (branched chain amino acid transaminase 2): ExTRI2; PMID 32467562
- BRCA1 (BRCA1 DNA repair associated): ExTRI2; PMID 32863939
- CCND1 (cyclin D1): ExTRI2; PMID 31573734
- DLAT (dihydrolipoamide S-acetyltransferase): ExTRI2; PMID 25525879
- FABP4 (fatty acid binding protein 4): ExTRI2; PMID 36760798
- GLUL (glutamate-ammonia ligase): ExTRI2; PMID 35185463
- IDE (insulin degrading enzyme): ExTRI2; PMID 30649986
- MTOR (mechanistic target of rapamycin kinase): ExTRI2; PMID 35134463, 30552782
- PDP1 (pyruvate dehydrogenase phosphatase catalytic subunit 1): ExTRI2; PMID 27246218
- SLC25A6 (solute carrier family 25 member 6): ExTRI2; PMID 24296486, 32194820
